Organism: Homo sapiens

Regulation collected from pathway and interaction resources:
1. Signalling regulators without a cited paper, each inhibits [this gene product]: MAPK1, MAPK3, SRC [Wang]
2. AR (Androgen receptor) regulates transcription of [this gene product] [HTRIdb; PMID 20610535]
3. STAT6 (Signal transducer and activator of transcription 6) regulates transcription of [this gene product] [PAZAR; PMID 21828071]

Intercellular roles and location: intracellular, ligand, secreted

Target: FGF11
Identifier: Q92914
Protein name: Fibroblast growth factor 11